Relations of Homo sapiens SNORA11B in Comparative Toxicogenomics Database, through Pathway Commons

SNORA11B is affected by Zinc deficiency [PMID 22171008].